MNXR106326: Transport of 3Alpha, 7Alpha, 12Alpha-Trihydroxy-5Beta-Cholestanoate, Active Transport

Reaction: H(+) (MNXM1) [side 1] + ADP (MNXM40333) [side 1] + (25R)-3alpha,7alpha,12alpha-trihydroxy-5beta-cholestan-26-oate (MNXM730275) [side 2] + phosphate (MNXM9) [side 1] = ATP (MNXM3) [side 1] + (25R)-3alpha,7alpha,12alpha-trihydroxy-5beta-cholestan-26-oate (MNXM730275) [side 1] + H2O (WATER) [side 1]
Mass and charge balanced. Transport between compartments.
Compounds:
- H(+) (MNXM1; mnx:PROTON), H, charge 1, SMILES [H+]
- ADP (MNXM40333; chebi:456216), C10H12N5O10P2, charge -3, SMILES NC1=NC=NC2=C1N=CN2[C@@H]1O[C@H](COP(=O)([O-])OP(=O)([O-])[O-])[C@@H](O)[C@H]1O
- (25R)-3alpha,7alpha,12alpha-trihydroxy-5beta-cholestan-26-oate (MNXM730275; chebi:58734), C27H45O5, charge -1, SMILES C[C@H](CCC[C@@H](C)[C@H]1CC[C@H]2[C@@H]3[C@H](O)C[C@@H]4C[C@H](O)CC[C@]4(C)[C@H]3C[C@H](O)[C@]12C)C(=O)[O-]
- phosphate (MNXM9; chebi:43474), HO4P, charge -2, SMILES [H]OP(=O)([O-])[O-]
- ATP (MNXM3; chebi:30616), C10H12N5O13P3, charge -4, SMILES NC1=NC=NC2=C1N=CN2[C@@H]1O[C@H](COP(=O)([O-])OP(=O)([O-])OP(=O)([O-])[O-])[C@@H](O)[C@H]1O
- H2O (WATER; mnx:WATER), H2O, charge 0, SMILES [H]O[H]
EC numbers: 3.A.1.203.1

The same reaction in each source database:
- BiGG THCHOLSTOICATP (Transport of 3Alpha, 7Alpha, 12Alpha-Trihydroxy-5Beta-Cholestanoate, Active Transport): ADP C10H12N5O10P2 [cytosol] + H+ [cytosol] + Phosphate [cytosol] + 3alpha,7alpha,12alpha-Trihydroxy-5beta-cholestanoate [extracellular] = ATP C10H12N5O13P3 [cytosol] + H2O H2O [cytosol] + 3alpha,7alpha,12alpha-Trihydroxy-5beta-cholestanoate [cytosol]
- BiGG r2517 (ATP-binding Cassette (ABC)): ADP C10H12N5O10P2 [cytosol] + H+ [cytosol] + Phosphate [cytosol] + 3alpha,7alpha,12alpha-Trihydroxy-5beta-cholestanoate [peroxisome] = ATP C10H12N5O13P3 [cytosol] + H2O H2O [cytosol] + 3alpha,7alpha,12alpha-Trihydroxy-5beta-cholestanoate [cytosol]
- VMH THCHOLSTOICATP: Water [cytosol] + ATP [cytosol] + 3alpha,7alpha,12alpha-Trihydroxy-5beta-cholestanoate [cytosol] => h [cytosol] + ADP [cytosol] + hydrogenphosphate [cytosol] + 3alpha,7alpha,12alpha-Trihydroxy-5beta-cholestanoate [extracellular]
- VMH r2517: Water [cytosol] + ATP [cytosol] + 3alpha,7alpha,12alpha-Trihydroxy-5beta-cholestanoate [cytosol] => h [cytosol] + ADP [cytosol] + hydrogenphosphate [cytosol] + 3alpha,7alpha,12alpha-Trihydroxy-5beta-cholestanoate [peroxisome]
